Cefsulodin
KEGG compound C11253

Properties:
* Formula: C22H20N4O8S2
* Exact mass: 532.0723
* Mol weight: 532.55

Comment:
* Same as: D07653

Cross-references:
* CAS: 62587-73-9
* PubChem: 13430
* ChEBI: 3507
* NIKKAJI: J355.524K
